BDNF and MAP kinase pathways in combined portrait of depression
Creation of a gene expression portrait of depression and its application for identifying potential treatments. Stephen C. Gammie. Sci Rep. 2021;11:3829. PMC7884719, F1

BDNF and MAP kinase pathways in combined portrait of depression. Genes enriched for BDNF signaling (blue circles) and MAP kinase pathway (red circles) were enriched among the top 1000 dysregulated genes in the combined portrait. Further, a subset of genes is in both pathways (yellow circles), including BDNF, DUSP1, DUSP4, DUSP5, FOS, MAP2K5, MAPK8, NR4A1, and two heatshock proteins. Plotting of gene interactions in STRING (version 11) highlights gene–gene interactions (lines).

Possible Homo sapiens genes, matched automatically to the figure's text: BDNF, GEM, HPCAL1, SPRY3, RGS2, SPRY1, SPRY4, FGF12, BTG2, EGR3, SPRY2, SPRED2, EGR2, PXDN, IER2, PRKCA, SPRED1, RND3, DUSP1, DUSP4, DOCK4, RPS6, HOMER1, DUSP2, FOSB, NF2, ARC, ATF3, BMP2, JUNB, TRIB2, KCNK1, ITPKB, IGF1, KLF4, TGFB3, TAGLN, VEGFA, GSK3B, APC, P2RX7, KLF6, IGFBP5, PHKB, EFNA1, ANGPT1, KRT19, PTPN2, CACNA1D, RGS4, HSPB1, TXNIP, LMO4, GAB2, SERPINH1, ZMYND11, NUMA1, ERRFI1, DNAJB1, RBMS1, FLNB, ITGA2
Possible Mus musculus genes, matched automatically to the figure's text: Bdnf, Gem, Hpcal1, Spry3, Rgs2, Spry1, Spry4, Fgf12, Btg2, Egr3, Spry2, Spred2, Egr2, Pxdn, Ier2, Prkca, Spred1, Rnd3, Dusp1, Dusp4, Dock4, Rps6, Homer1, Dusp2, Fosb, Nf2, Arc, Atf3, Bmp2, Junb, Trib2, Kcnk1, Itpkb, Igf1, Klf4, Tgfb3, Tagln, Vegfa, Gsk3b, Apc, P2rx7, Klf6, Igfbp5, Phkb, Efna1, Angpt1, Krt19, Ptpn2, Cacna1d, Rgs4, Hspb1, Txnip, Lmo4, Gab2, Serpinh1, Zmynd11, Numa1, Errfi1, Dnajb1, Rbms1, Flnb, Itga2
